Relations of Homo sapiens RPL7AP62 in Comparative Toxicogenomics Database, through Pathway Commons

RPL7AP62 is affected by chloropicrin [PMID 26352163].